Pathway figure: TSC1-TSC2 complex in ovarian GSCs, Nephron progenitor cells and ISCs
Paper: Unraveling the function of TSC1-TSC2 complex: implications for stem cell fate. Shuang Wang, et al. Stem Cell Res Ther. 2025;16(NA). PMC11792405, F3
Automatic matches of the figure's words to Homo sapiens gene names (unchecked): TSC1, CDH1, ZNRF3, LRP6, APC, CTNNB1, MYC

Caption: TSC1-TSC2 complex in ovarian GSCs, Nephron progenitor cells and ISCs. (A). TSC1-TSC2 complex in Drosophila ovarian GSCs. TSC1-TSC2 complex and BMP signal coordinate regulation of Drosophila ovarian GSCs maintenance. (B). TSC1-TSC2 complex in Nephron progenitor cells. TSC1-TSC2 complex regulates the altered sensitivity to the Wnt signaling pathway and regulates the proliferation of nephron progenitor cells. (C). TSC1-TSC2 complex in ISC. (a) TSC1-TSC2 complex regulate Drosophila ISCs maintenance by coordinating with Myc. (b) TSC1/2 regulates mouse ISC proliferation related to the Wnt/β-catenin signal
